MNXR160698: Photon absorption (660nm-680nm)

Reaction: Photon (660nm-680nm) (MNXM1093993) [side 1] + (3Z)-Phycocyanobilin (MNXM1094002) [side 2] = Excited phycocyanin (MNXM1094003) [side 2]
Not balanced or not checked. Transport between compartments.

The same reaction in each source database:
- BiGG PHOA670um (Photon absorption (660nm-680nm)): Excited phycocyanin [cytosol] = (3Z)-Phycocyanobilin [cytosol] + Photon (660nm-680nm) [extracellular]
